Phosphatidylcholine biosynthesis in Aspergillus fumigatus (strain CBS 144.89 / FGSC A1163 / CEA10) (Neosartorya fumigata)

Class: Phospholipid metabolism

Member: Phosphatidylethanolamine N-methyltransferase, gene cho2, UniProt B0XUW3, EC 2.1.1.17
  a 1,2-diacyl-sn-glycero-3-phosphoethanolamine + S-adenosyl-L-methionine = a 1,2-diacyl-sn-glycero-3-phospho-N-methylethanolamine + S-adenosyl-L-homocysteine + H(+) [RHEA:11164]
  Location: Endoplasmic reticulum membrane; Multi-pass membrane protein
  Evidence for the pathway: by sequence model
